pabB to lysS operon
Bacillus subtilis 168, SubtiWiki

Genes in order:
1. pabB (BSU_00740): para-aminobenzoate synthase (subunit A)
2. pabA (BSU_00750): para-aminobenzoate synthase (subunit B)/ anthranilate synthase (subunit II) glutamine amidotransferase (subunit B) and anthranilate synthase (subunit II)
3. pabC (BSU_00760): aminodeoxychorismate lyase
4. sul (BSU_00770): dihydropteroate synthase
5. folB (BSU_00780): dihydroneopterin aldolase
6. folK (BSU_00790): 2-amino-4-hydroxy-6-hydroxymethyldihydropteridine diphosphokinase
7. yazB (BSU_00800): unknown
8. yacF (BSU_00810)
9. lysS (BSU_00820): lysyl-tRNA synthetase

Sigma factor: sigA
